T-box(Gly) regulon
Staphylococcus haemolyticus JCSC1435, RegPrecise 3

Biological process: Amino acid metabolism
Effector: Gly-tRNA
Regulator family: RF00230
Regulog: T-box(Gly) - Staphylococcaceae
Regulator type: RNA regulatory element
Size: 1 genes in 1 operons
Method: comparative genomics reconstruction; positions are relative to the first gene's start codon

Regulated operons:
- glyS. Element: ATTAAAACTTTATAA... at -184 (score 13). Genes: glyS (SH1351): Glycyl-tRNA synthetase (EC 6.1.1.14).
